Relations of Homo sapiens SNORD116-15 in Comparative Toxicogenomics Database, through Pathway Commons

SNORD116-15 is affected by Lactic Acid [PMID 30851411]; benzo[a]pyrene [PMID 27901495]; potassium chromate [PMID 22714537].